Disease: Progressive cardiac conduction defect (PCCD)
KEGG disease H01263
Also called: Progressive familial heart block (PFHB); Lenegre-Lev disease
Category: Cardiovascular disease

Progressive cardiac conduction defect (PCCD) is a cardiac bundle branch disorder characterized by progressive alteration of cardiac conduction through the His-Purkinje system. It leads to complete atrioventricular block causing syncope and sudden death. Mutations in the SCN5A gene encoding the cardiac sodium channel are responsible for Brugada syndrome (BS) and also for PCCD. Furthermore, another PCCD is caused by mutations in TRPM4.

Genes:
(PFHB1A) SCN5A (sodium voltage-gated channel alpha subunit 5)
(PFHB1B) TRPM4 (transient receptor potential cation channel subfamily M member 4)

Pathways:
Adrenergic signaling in cardiomyocytes (hsa04261)

Classification:
Human diseases in ICD-11 classification > 11 Diseases of the circulatory system > Cardiac arrhythmia > BC63  Conduction disorders

Comment:
Brugada syndrome is described in H00728. [DS:H00728]

Cross-references:
ICD-11: BC63.Y
OMIM: 113900 604559

References:
Schott JJ et al. Cardiac conduction defects associate with mutations in SCN5A. Nat Genet 23:20-1 (1999) PMID:10471492 [PFHB1A]
Kruse M et al. Impaired endocytosis of the ion channel TRPM4 is associated with human progressive familial heart block type I. J Clin Invest 119:2737-44 (2009) PMID:19726882 [PFHB1B]
